Relations of Homo sapiens BMS1 in Comparative Toxicogenomics Database, through Pathway Commons
This database curates links between chemicals and genes. Its gene-to-gene pairs are inferred by rule, often only because both genes are linked to the same chemical, so the cited papers may not show a direct effect.

BMS1 has its expression controlled by INS [PMID 28628672].
BMS1 has its state changed by OGA.
BMS1 is affected by 17beta-estradiol [PMID 31614463]; 2,3,7,8-tetrachlorodibenzodioxine [PMID 21570461, 22574217]; 3-isobutyl-1-methyl-7H-xanthine [PMID 28628672]; 4,4'-sulfonyldiphenol [PMID 28628672, 31945527]; CGP 52608 [PMID 28238834]; FR900359 [PMID 37730182]; Lactic Acid [PMID 30851411]; all-trans-retinoic acid [PMID 33167477]; aristolochic acid A [PMID 33212167]; benzo[a]pyrene [PMID 19770486, 22228805, 26238291]; bisphenol A [PMID 28628672, 37567409]; caffeine [PMID 35688186]; copper(II) sulfate [PMID 19549813]; coumarin [PMID 35688186]; dexamethasone [PMID 28628672]; diazinon [PMID 22964155]; enzyme inhibitor [PMID 23301498]; hydrogen peroxide [PMID 20044591]; indometacin [PMID 28628672]; ivermectin [PMID 32959892]; menadione [PMID 20044591]; ribonucleotide; temozolomide [PMID 31758290]; valproic acid [PMID 25979313].
BMS1 is in a complex with RORA.